Curated chemical-gene interactions, Comparative Toxicogenomics Database
Organism: Rattus norvegicus

The compound affects the localization of protein:
- Hif1a (PMID 19679656)

Interactions in context:
- [the compound co-treated with 1-Methyl-4-phenyl-1,2,3,6-tetrahydropyridine metabolite] affects the localization of HIF1A protein (PMID 19679656)

Compound: 3,4-dihydroxybenzoate (MeSH C520290)
